# Isogloboside Fuc-iGb3Cer (d18:1(4E))

SwissLipids class SLM:000758280.
Synonyms: alpha-L-Fuc-(1->2)-alpha-D-Gal-(1->3)-beta-D-Gal-(1->4)-beta-D-Glc-(1<->1')-ceramide(d18:1(4E))
Parent class: Isogloboside Fuc-iGb3Cer
Formula: C43H76NO22R
SMILES: O([C@@H]1[C@H](O[C@@H](OC[C@@H]([C@@H](/C=C/CCCCCCCCCCCCC)O)NC(*)=O)[C@@H]([C@H]1O)O)CO)[C@H]2[C@@H]([C@H]([C@H]([C@H](O2)CO)O)O[C@@H]3[C@@H]([C@H]([C@H]([C@H](O3)CO)O)O)O[C@@H]4O[C@H]([C@H]([C@H]([C@@H]4O)O)O)C)O
ChEBI: CHEBI:141099
Lipid structures in the class: 85